torularhodin
Homo sapiens, Comparative Toxicogenomics Database, MeSH C078923

Interactions in context:
- torularhodin inhibits the reaction [Hydrogen Peroxide results in decreased expression of BAX mRNA] (PMID 28112004)
- torularhodin inhibits the reaction [Hydrogen Peroxide results in decreased expression of BCL2 mRNA] (PMID 28112004)
- torularhodin inhibits the reaction [Hydrogen Peroxide results in decreased activity of CAT protein] (PMID 28112004)

Effects on cell and tissue processes:
- torularhodin inhibits the reaction [Hydrogen Peroxide results in increased positive regulation of intrinsic apoptotic signaling pathway in response to hydrogen peroxide], in Prostate, Stromal Cells, Cell Line (PMID 28112004)
- torularhodin inhibits the reaction [[Hydrogen Peroxide results in increased positive regulation of reactive oxygen species biosynthetic process] which results in increased abundance of Reactive Oxygen Species], in Prostate, Stromal Cells, Cell Line (PMID 28112004)
